Reaction: formamide (MNXM1231) + L-glutamate (MNXM741173) = N-formimidoyl-L-glutamate (MNXM496) + H2O (WATER)
Mass and charge balanced.

The same reaction in each source database:
- BiGG: L-Glutamate + Formamide = H+ + H2O H2O + N-Formimidoyl-L-glutamate
- BiGG: L-Glutamate + Formamide = H2O H2O + N-Formimidoyl-L-glutamate
- KEGG: N-Formimino-L-glutamate + H2O <=> L-Glutamate + Formamide
- MetaCyc: H2O + N-formimino-L-glutamate => L-glutamate + formamide
- Rhea: N-formimidoyl-L-glutamate + H2O = formamide + L-glutamate
- ModelSEED: H2O + N-Formimino-L-glutamate = L-Glutamate + Formamide
- VMH: h + Water + N-Formimidoyl-L-glutamate => L-glutamate + Formamide

Names: Formimidoylglutamase; N-formimino-L-glutamate formiminohydrolase; N-Formimino-L-glutamate formiminohydrolase; N-formimidoyl-L-glutamate formimidoylhydrolase; N-formiminoglutamate hydrolase; R02285; formimidoylglutamase; formiminoglutamase
EC numbers: 3.5.3.8 (formimidoylglutamase)
Source identifiers: BiGG FGLU, BiGG FGLU_1, KEGG R02285, MetaCyc FORMIMINOGLUTAMASE-RXN, Rhea 22492, ModelSEED rxn01639, VMH FGLU
MetaNetX MNXR99593
